Target: Kir3.3
Class: voltage-gated ion channel
Family: Inwardly rectifying potassium channels (KIR)
Genes: human KCNJ9; mouse Kcnj9; rat Kcnj9

Ligands:
Endogenous: PIP2 (activator, non-selective; human; PMID 8688080)